APBB2: innate immunity interactions
Curated in InnateDB. Organism: Homo sapiens.

- APBB2 physically interacts with APBB2 (physical interaction). gst pull down, neuroblast, neuroblastoma cell line, PMID 15629131